Pathway figure: Emerging Role of Bile Acids in the Pathogenesis of Inflammatory Bowel Disease
Paper: The Emerging Role of Bile Acids in the Pathogenesis of Inflammatory Bowel Disease. John P. Thomas, et al. Front Immunol. 2022;13:829525. PMC8850271, F1
Possible Homo sapiens genes, matched automatically to the figure's text: GCA, CYP7A1, BAS, CYP27A1
Possible Mus musculus genes, matched automatically to the figure's text: Gca, Cyp7a1, Bas, Cyp27a1

Caption: Bile acid synthesis, recirculation and microbial modifications in the gut. Bile acids are synthesised in the liver from cholesterol. In the classical pathway, cholesterol 7α-hydroxylase (CYP7A1) converts cholesterol to 7α-hydroxycholesterol which can then form either of the PBAs, CA and CDCA, through multistep pathways involving cytochrome P450 enzymes. In the alternative pathway, sterol-27-hydroxylase (CYP27A1) initiates the conversion of cholesterol to 27-hydroxycholesterol which mainly forms CDCA. These PBAs are then conjugated with either taurine (T) or glycine (G) to make them water soluble, before being released into bile where they form mixed micelles. As bile enters the duodenum via the ampulla of Vater, absorptive micelles are formed which facilitates the absorption of fatty acids, monoglycerides, fat soluble vitamins, and cholesterol in the small intestine. In the terminal ileum, 95% of conjugated BAs are reabsorbed through the enterohepatic circulation, whilst the remaining 5% enter the colon. Here, BAs undergo a number of chemical modifications by gut bacteria including deconjugation, desulphation, dehydrogenation, dehydroxylation, and epimerisation reactions to form the SBAs, LCA and DCA, and their oxo, iso, and epi-derivatives. PBAs, primary bile acids; SBAs, secondary bile acids; CA, cholic acid; CDCA, chenodeoxycholic acid; DCA, deoxycholic acid; LCA, lithocholic acid; T, taurine; G, glycine; CYP7A1, 7α-hydroxylase; CYP27A1, sterol-27-hydroxylase.
